EBV LMP1 to IFN signaling pathway
KEGG network element N00472, Homo sapiens
Type: Pathogen

Definition:
LMP1 -| TYK2

Steps:
Step 1: LMP1 inhibits TYK2.

Perturbants:
K19459 (LMP1)  LMP1; EBV latent membrane protein 1

Genes:
TYK2; tyrosine kinase 2 (GeneID 7297)

Network maps:
TLR signaling (nt06517)
Epstein-Barr virus (EBV) (nt06165)

Pathways:
Epstein-Barr virus infection (hsa05169)

Diseases:
Burkitt lymphoma (H00008)
Hodgkin lymphoma (H00007)
Nasopharyngeal cancer (H00054)

References:
Ning S. Innate immune modulation in EBV infection. Herpesviridae 2:1 (2011) doi:10.1186/2042-4280-2-1
Wang Y et al. The regulatory role of protein phosphorylation in human gammaherpesvirus associated cancers. Virol Sin 32:357-368 (2017) doi:10.1007/s12250-017-4081-9
Hoffmann HH et al. Interferons and viruses: an evolutionary arms race of molecular interactions. Trends Immunol 36:124-38 (2015) doi:10.1016/j.it.2015.01.004
Geiger TR and Martin JM. The Epstein-Barr virus-encoded LMP-1 oncoprotein negatively affects Tyk2 phosphorylation and interferon signaling in human B cells. J Virol 80:11638-50 (2006) doi:10.1128/JVI.01570-06
